Copa (MGI:MGI:1334462)
Organism: Mus musculus
Type: Gene Ontology causal activity model

Annotated activities:
- Copa has mRNA binding [direct assay: PMID 21300694]
- Copa acts causally upstream of or within protein localization to axon (input Smn1) [mutant phenotype: PMID 21300694]
- Copa acts causally upstream of or within pancreatic juice secretion [sequence orthology: GO_REF:0000008]
- Copa acts causally upstream of or within protein localization to cell leading edge (input Smn1) [mutant phenotype: PMID 21300694]
- Copa has protein binding; input Smn1 [physical interaction: PMID 21300694]
- Copa has protein binding [physical interaction: PMID 21300694]
Other statements:
- Copa (located in COPI-coated vesicle) [direct assay: PMID 21300694]
- Copa (located in Golgi apparatus (part of primary neuron (sensu Teleostei))) [direct assay: PMID 21300694]
- Copa (located in Golgi apparatus) [sequence orthology: PMID 21300694]
- Copa (located in axon (part of retinal ganglion cell)) [sequence orthology: PMID 21300694]
- Copa (located in cell body (part of retinal ganglion cell)) [sequence orthology: PMID 21300694]
- Copa (located in cytoplasm) [sequence orthology: GO_REF:0000008]
- Copa (located in extracellular region) [sequence orthology: GO_REF:0000008]
- Copa (located in growth cone (part of hippocampal neuron)) [direct assay: PMID 21300694]
- Copa (located in growth cone (part of motor neuron)) [direct assay: PMID 21300694]
- Copa (located in growth cone) [sequence orthology: PMID 21300694]
- Copa (part of COPI vesicle coat) [sequence orthology: GO_REF:0000008]